Reaction: 2,4-Dihydroxylamino-6-nitrotoluene + NADPH + H+ <=> 4-Amino-2-hydroxylamino-6-nitrotoluene + NADP+ + H2O
KEGG reaction R08016

[Equation]
2,4-Dihydroxylamino-6-nitrotoluene + NADPH + H+ <=> 4-Amino-2-hydroxylamino-6-nitrotoluene + NADP+ + H2O

[Compounds]
  H2O (C00001, H2O)
  NADPH (C00005, C21H30N7O17P3)
  NADP+ (C00006, C21H29N7O17P3)
  H+ (C00080, H)
  2,4-Dihydroxylamino-6-nitrotoluene (C16402, C7H9N3O4)
  4-Amino-2-hydroxylamino-6-nitrotoluene (C16403, C7H9N3O3)

[Substrate-product pairs]
  NADPH / NADP+ (RC00001)
  2,4-Dihydroxylamino-6-nitrotoluene / 4-Amino-2-hydroxylamino-6-nitrotoluene (RC01760)

[Pathways]
  Nitrotoluene degradation (map00633)
  Microbial metabolism in diverse environments (map01120)

[Enzymes]
  (EC 1.7.1.-)

[Comment]
  nitroreductase
